gallate degradation III (anaerobic) (MetaCyc pathway; reactions matched in BKMS-react)

- phloroglucinol reductase (EC 1.3.1.57): dihydrophloroglucinol + NADP+ = phloroglucinol + NADPH + H+
   note: natural substrates
   ids: KEGG R05308; MetaCyc R5-RXN; BRENDA BR29437
-  (EC 3.7.1): Dihydrophloroglucinol + H2O <=> 3-Hydroxy-5-oxohexanoate
   note: dihydrophloroglucinol hydrolase; natural substrates
   ids: KEGG R07831; MetaCyc R6-RXN
- gallate decarboxylase (EC 4.1.1.59); 4-hydroxybenzoate decarboxylase (EC 4.1.1.61) [Bacillus subtilis subsp. subtilis str. 168 bsdC]: 3,4,5-trihydroxybenzoate = 1,2,3-trihydroxybenzene + CO2
   note: natural substrates
   ids: KEGG R03247; MetaCyc GALLATE-DECARBOXYLASE-RXN; BRENDA BR319
- 3-hydroxypropionyl-CoA dehydratase (EC 4.2.1.116); short-chain-enoyl-CoA hydratase (EC 4.2.1.150); enoyl-CoA hydratase (EC 4.2.1.17) [Homo sapiens HADHA, ECHS1, EHHADH; Mus musculus Hadha, Echs1, Ehhadh; Escherichia coli K-12 fadB, fadJ, paaF; Arabidopsis thaliana AIM1, ECHIA, At4g16800, MFP2; Bacillus subtilis subsp. subtilis str. 168 fadB]; medium-chain acyl-CoA dehydrogenase (EC 1.3.8.7) [Homo sapiens ACAD9, ACADL, ACADM; Mus musculus Acad9, Acadl, Acadm; Escherichia coli K-12 fadE]: a short-chain (3S)-3-hydroxyacyl-CoA = a short-chain trans-2-enoyl-CoA + H2O
   note: natural substrates
   ids: KEGG R03026; MetaCyc RXN-11667,RXN-15014; SABIO-RK 2876; BRENDA BR51003
- butanoyl-CoA dehydrogenase complex (NAD+, ferredoxin) (EC 1.3.1.109): butanoyl-CoA + 2 NAD+ + 2 reduced ferredoxin [iron-sulfur] cluster = (E)-but-2-enoyl-CoA + 2 NADH + 2 oxidized ferredoxin [iron-sulfur] cluster
   note: natural substrates, generic, protein
   ids: MetaCyc RXN-16834; BRENDA BR53263
- propionate CoA-transferase (EC 2.8.3.1); 5-hydroxypentanoate CoA-transferase (EC 2.8.3.14); acetate CoA-transferase (EC 2.8.3.8) [Escherichia coli K-12 atoA, atoD, ydiF]; butyrate-acetoacetate CoA-transferase (EC 2.8.3.9): butyryl-CoA + acetate = acetyl-CoA + butanoate
   note: natural substrates
   ids: KEGG R01179; MetaCyc R11-RXN; BRENDA BS358809
- acetate CoA-transferase (EC 2.8.3.8) [Escherichia coli K-12 atoA, atoD, ydiF]: 3-Hydroxy-5-oxohexanoate + Acetyl-CoA <=> 3-Hydroxy-5-oxohexanoyl-CoA + Acetate
   note: This is a specific instance of EC 2.8.3.8.; natural substrates
   ids: KEGG R07832; MetaCyc R8-RXN
- pyrogallol hydroxytransferase (EC 1.97.1.2): 1,2,3,5-tetrahydroxybenzene + 1,2,3-trihydroxybenzene = 1,3,5-trihydroxybenzene + 1,2,3,5-tetrahydroxybenzene
   note: multi-step reaction; natural substrates, multi-step reaction
   ids: KEGG R04297; MetaCyc 1.97.1.2-RXN; BRENDA BR40344
- phosphate butyryltransferase (EC 2.3.1.19) [Bacillus subtilis subsp. subtilis str. 168 yqiS]; phosphate propanoyltransferase (EC 2.3.1.222); phosphate acetyltransferase (EC 2.3.1.8) [Escherichia coli K-12 eutD, pta; Bacillus subtilis subsp. subtilis str. 168 pta]: acetyl-CoA + phosphate = CoA + acetyl phosphate
   note: natural substrates
   ids: KEGG R00230; MetaCyc PHOSACETYLTRANS-RXN; SABIO-RK 72; BRENDA BR44082
-  (EC 2.3.1): 3-Hydroxy-5-oxohexanoyl-CoA + CoA <=> (S)-3-Hydroxybutanoyl-CoA + Acetyl-CoA
   note: 3-hydroxybutyryl-CoA thiolase; natural substrates
   ids: KEGG R07833; MetaCyc R7-RXN
- acetate kinase (EC 2.7.2.1) [Escherichia coli K-12 ackA, eutP, eutQ; Bacillus subtilis subsp. subtilis str. 168 ackA]; propionate kinase (EC 2.7.2.15) [Escherichia coli K-12 tdcD]; carbamate kinase (EC 2.7.2.2) [Escherichia coli K-12 allK]; phosphoribosylglycinamide formyltransferase 1 (EC 2.1.2.2) [Homo sapiens GART; Mus musculus Gart; Saccharomyces cerevisiae S288C ADE8; Escherichia coli K-12 purN; Arabidopsis thaliana PUR3; Bacillus subtilis subsp. subtilis str. 168 purN]: ATP + acetate = ADP + acetyl phosphate
   note: natural substrates
   ids: KEGG R00315; MetaCyc ACETATEKIN-RXN; SABIO-RK 71; BRENDA BR47820
Gene names in square brackets are Swiss-Prot proteins with that EC number.